XCT 790
KEGG compound C15641

[Properties]
* Formula: C23H13F9N4O3S
* Exact mass: 596.0565
* Mol weight: 596.4249

[Cross-references]
* CAS: 725247-18-7
* PubChem: 17396631
* ChEBI: 79999
* NIKKAJI: J2.069.499H
